LARP1B (La ribonucleoprotein domain family, member 1B)
Signalling relations curated in SPIKE. Organism: Homo sapiens.

- Upstream: MYC activates (+) LARP1B by transcription regulation. MYC putative target genes [Zeller 2006, PMID 17093053]